3-(4-methylphenylsulfonyl)-2-propenenitrile
Mus musculus, Comparative Toxicogenomics Database, MeSH C434003

3-(4-methylphenylsulfonyl)-2-propenenitrile results in increased expression of mRNA:
- Cybb, Nox1, Nox4 (PMID 24835767)
- Abcc5, Nqo1 (PMID 22942241)
- Hmox1, Il6 (PMID 22488045)

3-(4-methylphenylsulfonyl)-2-propenenitrile results in increased expression of protein:
- Cybb, Nox1, Nox4 (PMID 24835767)

3-(4-methylphenylsulfonyl)-2-propenenitrile results in decreased phosphorylation of protein:
- Nfkbia (PMID 22595112)
- Rela (PMID 36786954)

3-(4-methylphenylsulfonyl)-2-propenenitrile results in decreased expression of mRNA:
- Rela (PMID 36786954)

Interactions in context:
- 3-(4-methylphenylsulfonyl)-2-propenenitrile inhibits the reaction [lipopolysaccharide, E. coli O26-B6 results in decreased expression of ABCB1A mRNA] (PMID 22942241)
- 3-(4-methylphenylsulfonyl)-2-propenenitrile promotes the reaction [lipopolysaccharide, E. coli O26-B6 results in increased expression of ABCC5 mRNA] (PMID 22942241)
- 3-(4-methylphenylsulfonyl)-2-propenenitrile inhibits the reaction [Microplastics results in increased expression of ACP5 protein] (PMID 39608439)
- 3-(4-methylphenylsulfonyl)-2-propenenitrile inhibits the reaction [AGT protein modified form results in increased expression of MMP9 mRNA] (PMID 30354818)
- 3-(4-methylphenylsulfonyl)-2-propenenitrile analog inhibits the reaction [Lipids metabolite results in increased activity of AHR protein] (PMID 27020609)
- 3-(4-methylphenylsulfonyl)-2-propenenitrile analog inhibits the reaction [TGFB1 protein results in increased activity of AHR protein] (PMID 27020609)
- 3-(4-methylphenylsulfonyl)-2-propenenitrile inhibits the reaction [AIMP1 protein results in increased expression of IL12B mRNA] (PMID 16365417)
- 3-(4-methylphenylsulfonyl)-2-propenenitrile inhibits the reaction [bisphenol A results in increased cleavage of CASP1 protein] (PMID 39260547)
- 3-(4-methylphenylsulfonyl)-2-propenenitrile inhibits the reaction [Lipopolysaccharides results in increased expression of CCL2 mRNA] (PMID 22225513)
- 3-(4-methylphenylsulfonyl)-2-propenenitrile inhibits the reaction [Tetradecanoylphorbol Acetate results in increased expression of CCL2 mRNA] (PMID 19945525)
- 3-(4-methylphenylsulfonyl)-2-propenenitrile inhibits the reaction [Lipopolysaccharides results in increased expression of CCL5 mRNA] (PMID 22225513)
- 3-(4-methylphenylsulfonyl)-2-propenenitrile inhibits the reaction [Lipopolysaccharides results in increased expression of CCL9 mRNA] (PMID 22225513)
- 3-(4-methylphenylsulfonyl)-2-propenenitrile inhibits the reaction [Lipopolysaccharides results in increased expression of CD86 protein] (PMID 19148301)
- 3-(4-methylphenylsulfonyl)-2-propenenitrile inhibits the reaction [Tetradecanoylphorbol Acetate results in increased activity of CHUK protein] (PMID 16474181)
- 3-(4-methylphenylsulfonyl)-2-propenenitrile inhibits the reaction [Fluorouracil results in increased expression of CXCL1 mRNA] (PMID 27194111)
- 3-(4-methylphenylsulfonyl)-2-propenenitrile inhibits the reaction [polyhexamethyleneguanidine results in increased expression of CXCL15] (PMID 25578230)
- 3-(4-methylphenylsulfonyl)-2-propenenitrile inhibits the reaction [Fluorouracil results in increased expression of CXCL2 mRNA] (PMID 27194111)
- 3-(4-methylphenylsulfonyl)-2-propenenitrile inhibits the reaction [CPG-oligonucleotide results in increased expression of CXCL8] (PMID 22595112)
- 3-(4-methylphenylsulfonyl)-2-propenenitrile inhibits the reaction [Ethanol results in increased expression of CYBA mRNA] (PMID 23978445)
- 3-(4-methylphenylsulfonyl)-2-propenenitrile inhibits the reaction [Ethanol results in increased expression of CYBB mRNA] (PMID 23978445)
- 3-(4-methylphenylsulfonyl)-2-propenenitrile inhibits the reaction [Microplastics results in decreased expression of FABP4 mRNA] (PMID 39608439)
- 3-(4-methylphenylsulfonyl)-2-propenenitrile inhibits the reaction [Arsenic Trioxide results in increased expression of HMOX1 mRNA] (PMID 22488045)
- 3-(4-methylphenylsulfonyl)-2-propenenitrile inhibits the reaction [lipoteichoic acid results in increased expression of HMOX1 protein] (PMID 23500011)
- 3-(4-methylphenylsulfonyl)-2-propenenitrile inhibits the reaction [[Polysaccharides co-treated with IFNG protein] results in increased expression of TNF protein] (PMID 23831309)
- 3-(4-methylphenylsulfonyl)-2-propenenitrile inhibits the reaction [Tetradecanoylphorbol Acetate results in increased activity of IKBKB protein] (PMID 16474181)
- 3-(4-methylphenylsulfonyl)-2-propenenitrile inhibits the reaction [Lipopolysaccharides results in increased secretion of IL12B protein] (PMID 15778123)
- 3-(4-methylphenylsulfonyl)-2-propenenitrile inhibits the reaction [bisphenol A results in increased expression of IL1B protein] (PMID 39260547)
- 3-(4-methylphenylsulfonyl)-2-propenenitrile inhibits the reaction [IL1B protein results in increased secretion of TNF protein] (PMID 16705808)
- 3-(4-methylphenylsulfonyl)-2-propenenitrile inhibits the reaction [lipopolysaccharide, E. coli O26-B6 results in increased expression of IL1B mRNA] (PMID 22942241)
- 3-(4-methylphenylsulfonyl)-2-propenenitrile inhibits the reaction [Lipopolysaccharides results in increased expression of IL1B protein] (PMID 24244327, 33109608)
- 3-(4-methylphenylsulfonyl)-2-propenenitrile inhibits the reaction [yu ping feng san results in increased expression of IL1B protein] (PMID 24244327)
- 3-(4-methylphenylsulfonyl)-2-propenenitrile inhibits the reaction [Arsenic Trioxide results in increased expression of IL6 mRNA] (PMID 22488045)
- 3-(4-methylphenylsulfonyl)-2-propenenitrile inhibits the reaction [lipopolysaccharide, E. coli O26-B6 results in increased expression of IL6 mRNA] (PMID 22942241)
- 3-(4-methylphenylsulfonyl)-2-propenenitrile inhibits the reaction [Lipopolysaccharides results in increased expression of IL6 protein] (PMID 24244327, 33109608)
- 3-(4-methylphenylsulfonyl)-2-propenenitrile inhibits the reaction [yu ping feng san results in increased expression of IL6 protein] (PMID 24244327)
- 3-(4-methylphenylsulfonyl)-2-propenenitrile inhibits the reaction [Cadmium results in increased expression of MIF mRNA] (PMID 23085580)
- 3-(4-methylphenylsulfonyl)-2-propenenitrile inhibits the reaction [Lipopolysaccharides results in increased expression of MIR99B mRNA] (PMID 33109608)
- 3-(4-methylphenylsulfonyl)-2-propenenitrile inhibits the reaction [Ethanol results in increased expression of MMP12 mRNA] (PMID 23978445)
- 3-(4-methylphenylsulfonyl)-2-propenenitrile inhibits the reaction [CPG-oligonucleotide results in increased secretion of MMP13 protein] (PMID 23331101)
- 3-(4-methylphenylsulfonyl)-2-propenenitrile inhibits the reaction [Lipopolysaccharides results in increased activity of MPO protein] (PMID 33109608)
- [3-(4-methylphenylsulfonyl)-2-propenenitrile co-treated with lipopolysaccharide, E. coli O26-B6] results in increased expression of NFE2L2 mRNA (PMID 22942241)
- [3-(4-methylphenylsulfonyl)-2-propenenitrile co-treated with Particulate Matter] results in decreased expression of NFE2L2 mRNA (PMID 36786954)
- 3-(4-methylphenylsulfonyl)-2-propenenitrile inhibits the reaction [Lipopolysaccharides results in increased degradation of NFKBIA protein] (PMID 24244327)
- 3-(4-methylphenylsulfonyl)-2-propenenitrile inhibits the reaction [Tetradecanoylphorbol Acetate results in increased phosphorylation of and results in increased degradation of NFKBIA protein] (PMID 16474181)
- 3-(4-methylphenylsulfonyl)-2-propenenitrile inhibits the reaction [yu ping feng san results in increased degradation of NFKBIA protein] (PMID 24244327)
- 3-(4-methylphenylsulfonyl)-2-propenenitrile inhibits the reaction [bisphenol A results in increased expression of NLRP3 protein] (PMID 39260547)
- 3-(4-methylphenylsulfonyl)-2-propenenitrile inhibits the reaction [1-bromopropane results in increased expression of NOS2 mRNA] (PMID 18164123)
- 3-(4-methylphenylsulfonyl)-2-propenenitrile inhibits the reaction [Endosulfan results in increased expression of NOS2 mRNA] (PMID 17261270)
- 3-(4-methylphenylsulfonyl)-2-propenenitrile inhibits the reaction [lipoteichoic acid results in increased expression of NOS2 protein] (PMID 23500011)
- 3-(4-methylphenylsulfonyl)-2-propenenitrile inhibits the reaction [Methoxychlor results in increased expression of NOS2 mRNA] (PMID 15979571)
- lipopolysaccharide, E. coli O26-B6 promotes the reaction [3-(4-methylphenylsulfonyl)-2-propenenitrile results in increased expression of NQO1 mRNA] (PMID 22942241)
- 3-(4-methylphenylsulfonyl)-2-propenenitrile inhibits the reaction [Microplastics results in decreased expression of PPARG mRNA] (PMID 39608439)
- 3-(4-methylphenylsulfonyl)-2-propenenitrile inhibits the reaction [bisphenol A results in decreased expression of PPARGC1A protein] (PMID 39260547)
- 3-(4-methylphenylsulfonyl)-2-propenenitrile inhibits the reaction [Lipopolysaccharides results in decreased expression of PRDM1 protein] (PMID 33109608)
- 3-(4-methylphenylsulfonyl)-2-propenenitrile inhibits the reaction [bisphenol A results in decreased phosphorylation of PRKAA1 protein] (PMID 39260547)
- 3-(4-methylphenylsulfonyl)-2-propenenitrile inhibits the reaction [bisphenol A results in decreased phosphorylation of PRKAA2 protein] (PMID 39260547)
- 3-(4-methylphenylsulfonyl)-2-propenenitrile inhibits the reaction [Cadmium Chloride results in increased expression of PTGS2 mRNA] (PMID 16777358)
- 3-(4-methylphenylsulfonyl)-2-propenenitrile inhibits the reaction [Cadmium Chloride results in increased expression of PTGS2 protein] (PMID 16777358)
- 3-(4-methylphenylsulfonyl)-2-propenenitrile inhibits the reaction [Dibutyl Phthalate results in increased expression of PTGS2 mRNA] (PMID 35605887)
- 3-(4-methylphenylsulfonyl)-2-propenenitrile inhibits the reaction [Dibutyl Phthalate results in increased expression of PTGS2 protein] (PMID 35605887)
- 3-(4-methylphenylsulfonyl)-2-propenenitrile inhibits the reaction [lipoteichoic acid results in increased expression of PTGS2 protein] (PMID 23500011)
- 3-(4-methylphenylsulfonyl)-2-propenenitrile inhibits the reaction [Tetradecanoylphorbol Acetate results in increased expression of PTGS2 protein] (PMID 16474181)
- [3-(4-methylphenylsulfonyl)-2-propenenitrile co-treated with Particulate Matter] results in decreased expression of RELA mRNA (PMID 36786954)
- 3-(4-methylphenylsulfonyl)-2-propenenitrile inhibits the reaction [bisphenol A results in increased phosphorylation of and results in increased localization of RELA protein] (PMID 39260547)
- 3-(4-methylphenylsulfonyl)-2-propenenitrile inhibits the reaction [lipopolysaccharide, E coli O55-B5 affects the localization of RELA protein] (PMID 38237221)
- 3-(4-methylphenylsulfonyl)-2-propenenitrile inhibits the reaction [Lipopolysaccharides affects the localization of RELA protein] (PMID 23236370)
- 3-(4-methylphenylsulfonyl)-2-propenenitrile inhibits the reaction [Lipopolysaccharides results in increased phosphorylation of RELA protein] (PMID 33109608)
- 3-(4-methylphenylsulfonyl)-2-propenenitrile inhibits the reaction [Microplastics results in increased phosphorylation of RELA protein] (PMID 39608439)
- 3-(4-methylphenylsulfonyl)-2-propenenitrile inhibits the reaction [Tetradecanoylphorbol Acetate affects the localization of and results in increased activity of RELA protein] (PMID 16474181)
- 3-(4-methylphenylsulfonyl)-2-propenenitrile promotes the reaction [Particulate Matter results in decreased phosphorylation of RELA protein] (PMID 36786954)
- [Arsenic Trioxide co-treated with 3-(4-methylphenylsulfonyl)-2-propenenitrile co-treated with lipopolysaccharide, E coli O55-B5] results in increased expression of RELA protein (PMID 38237221)
- Arsenic Trioxide promotes the reaction [3-(4-methylphenylsulfonyl)-2-propenenitrile inhibits the reaction [lipopolysaccharide, E coli O55-B5 affects the localization of RELA protein]] (PMID 38237221)
- 3-(4-methylphenylsulfonyl)-2-propenenitrile inhibits the reaction [Microplastics results in decreased expression of RUNX2 mRNA] (PMID 39608439)
- 3-(4-methylphenylsulfonyl)-2-propenenitrile inhibits the reaction [bisphenol A results in decreased expression of SIRT1 protein] (PMID 39260547)
- 3-(4-methylphenylsulfonyl)-2-propenenitrile inhibits the reaction [Microplastics results in decreased expression of SP7 mRNA] (PMID 39608439)
- 3-(4-methylphenylsulfonyl)-2-propenenitrile inhibits the reaction [lipopolysaccharide, E. coli O26-B6 results in increased secretion of TNF protein] (PMID 22942241)
- 3-(4-methylphenylsulfonyl)-2-propenenitrile inhibits the reaction [Lipopolysaccharides results in increased expression of TNF protein] (PMID 24244327, 33109608)
- 3-(4-methylphenylsulfonyl)-2-propenenitrile inhibits the reaction [Microplastics results in increased expression of TNF protein] (PMID 39608439)
- 3-(4-methylphenylsulfonyl)-2-propenenitrile inhibits the reaction [Particulate Matter results in increased secretion of TNF protein] (PMID 16705808)
- 3-(4-methylphenylsulfonyl)-2-propenenitrile inhibits the reaction [Vehicle Emissions results in increased secretion of TNF protein] (PMID 16705808)
- 3-(4-methylphenylsulfonyl)-2-propenenitrile inhibits the reaction [yu ping feng san results in increased expression of TNF protein] (PMID 24244327)
- 3-(4-methylphenylsulfonyl)-2-propenenitrile promotes the reaction [lipopolysaccharide, E. coli O26-B6 results in increased expression of TNF mRNA] (PMID 22942241)
- 3-(4-methylphenylsulfonyl)-2-propenenitrile inhibits the reaction [Dibutyl Phthalate results in increased expression of TNFSF11 mRNA] (PMID 35605887)
- 3-(4-methylphenylsulfonyl)-2-propenenitrile inhibits the reaction [Dibutyl Phthalate results in increased expression of TNFSF11 protein] (PMID 35605887)
- 3-(4-methylphenylsulfonyl)-2-propenenitrile inhibits the reaction [Microplastics results in increased expression of TNFSF11 mRNA] (PMID 39608439)
- 3-(4-methylphenylsulfonyl)-2-propenenitrile inhibits the reaction [Microplastics results in increased expression of TNFSF11 protein] (PMID 39608439)
- 3-(4-methylphenylsulfonyl)-2-propenenitrile inhibits the reaction [monobutyl phthalate results in increased expression of VIM mRNA] (PMID 26745512)
- 3-(4-methylphenylsulfonyl)-2-propenenitrile inhibits the reaction [monobutyl phthalate results in increased expression of VIM protein] (PMID 28735033)

Effects on cell and tissue processes:
- [Particulate Matter co-treated with 3-(4-methylphenylsulfonyl)-2-propenenitrile] results in increased apoptotic DNA fragmentation, in Monocytes, Macrophages, Cell Line, Tumor (PMID 16705808)
- [Vehicle Emissions co-treated with 3-(4-methylphenylsulfonyl)-2-propenenitrile] results in increased apoptotic DNA fragmentation, in Monocytes, Macrophages, Cell Line, Tumor (PMID 16705808)
- 3-(4-methylphenylsulfonyl)-2-propenenitrile inhibits the reaction [Matrines results in decreased cellular metabolic process], in Fetus, Hepatocytes, Cell Line (PMID 37716422)
- 3-(4-methylphenylsulfonyl)-2-propenenitrile inhibits the reaction [bisphenol A results in increased lipid import into cell], in Liver, Hepatocytes (PMID 39260547)
- 3-(4-methylphenylsulfonyl)-2-propenenitrile inhibits the reaction [Microplastics results in increased negative regulation of osteoclast differentiation], in Femur, Bone Marrow, Stem Cells (PMID 39608439)
- 3-(4-methylphenylsulfonyl)-2-propenenitrile inhibits the reaction [[Polysaccharides co-treated with IFNG protein] affects positive regulation of nitric oxide biosynthetic process], in Macrophages, Cell Line (PMID 23831309)
- 3-(4-methylphenylsulfonyl)-2-propenenitrile inhibits the reaction [[Polysaccharides co-treated with IFNG protein] affects positive regulation of tumor necrosis factor production], in Macrophages, Cell Line (PMID 23831309)
- 3-(4-methylphenylsulfonyl)-2-propenenitrile inhibits the reaction [monobutyl phthalate results in increased progesterone biosynthetic process], in Ovary, Granulosa Cells, Cells, Cultured (PMID 28735033)
- 3-(4-methylphenylsulfonyl)-2-propenenitrile inhibits the reaction [Lipopolysaccharides results in increased protein import into nucleus], in Microglia, Cell Line (PMID 23236370)
